Participants:
- a cardiolipin [cardiolipin(2−)]: CHEBI:62237; formula C13H16O17P2R4, charge -2; SMILES [1*]C(=O)OC[C@H](COP(=O)([O-])OCC(O)COP(=O)([O-])OC[C@@H](COC([3*])=O)OC([4*])=O)OC([2*])=O
- H2O [water]: CHEBI:15377; formula H2O, charge 0; SMILES O
- 1'-[1,2-diacyl-sn-glycero-3-phospho],3'-[1-acyl-sn-glycero-3-phospho]-glycerol [2-monolysocardiolipin(2−)]: CHEBI:64743; formula C12H17O16P2R3, charge -2; SMILES [1*]C(=O)OC[C@H](COP(=O)([O-])OCC(O)COP(=O)([O-])OC[C@H](O)COC([3*])=O)OC([2*])=O
- a fatty acid [fatty acid anion]: CHEBI:28868; formula CO2R, charge -1; SMILES *C(=O)[O-]
- H(+) [hydron]: CHEBI:15378; formula H, charge 1; SMILES [H+]
Reaction SMILES (left to right): [1*]C(=O)OC[C@H](COP(=O)([O-])OCC(O)COP(=O)([O-])OC[C@@H](COC([3*])=O)OC([4*])=O)OC([2*])=O.[H]O[H]>>[1*]C(=O)OC[C@H](COP(=O)([O-])OCC(O)COP(=O)([O-])OC[C@H](O)COC([3*])=O)OC([2*])=O.*C(=O)[O-].[H+]
Status: approved, chemically balanced.

Enzymes curated in Swiss-Prot (5 proteins, 5 organisms):
- Saccharomyces cerevisiae (strain ATCC 204508 / S288c) (Baker's yeast): CLD1, Cardiolipin-specific deacylase 1, mitochondrial (P53264; physiological direction left-to-right; experimental; PMID:19244244, PMID:24318983, PMID:27982579)
- Homo sapiens (Human): ABHD18, Cardiolipin-specific deacylase, mitochondrial (Q0P651; physiological direction left-to-right; curator inference; PMID:40903572)
- Mus musculus (Mouse): Abhd18, Cardiolipin-specific deacylase, mitochondrial (Q8C1A9; physiological direction left-to-right; curator inference; PMID:40903572)
- Rattus norvegicus (Rat): Abhd18, Cardiolipin-specific deacylase, mitochondrial (Q4V7A8; physiological direction left-to-right; by similarity)
- Schizosaccharomyces pombe (strain 972 / ATCC 24843) (Fission yeast): SPAC6G10.03c, Probable cardiolipin-specific deacylase 1, mitochondrial (O14249; physiological direction left-to-right; by similarity)

Literature: PMID:23533611, PMID:40903572, PMID:19244244

These participants make up RHEA:32935: a cardiolipin + H2O = 1'-[1,2-diacyl-sn-glycero-3-phospho],3'-[1-acyl-sn-glycero-3-phospho]-glycerol + a fatty acid + H(+)
Specific form of: a glycerophospholipid + H2O = a 1-acyl-sn-glycero-3-phospholipid + a fatty acid + H(+) (RHEA:67420)
General form of 3 reaction(s):
- 1',3'-bis[1,2-di-(9Z-octadecenoyl)-sn-glycero-3-phospho]-glycerol + H2O = 1'-[1,2-di-(9Z-octadecenoyl)-sn-glycero-3-phospho]-3'-[1-(9Z-octadecenoyl)-sn-glycero-3-phospho]-glycerol + (9Z)-octadecenoate + H(+) (RHEA:40463)
- 1',3'-bis-[1,2-di-(9Z,12Z-octadecadienoyl)-sn-glycero-3-phospho]-glycerol + H2O = 1'-[1,2-di-(9Z,12Z-octadecadienoyl)-sn-glycero-3-phospho]-3'-[1-(9Z,12Z-octadecadienoyl)-sn-glycero-3-phospho]-glycerol + (9Z,12Z)-octadecadienoate + H(+) (RHEA:52812)
- 1'-[1-acyl-2-(9-hydroxy-(10E,12Z)-octadecadienoyl)-sn-glycero-3-phospho]-3'-[1,2-diacyl-sn-glycero-3-phospho]-glycerol + H2O = 9-hydroxy-(10E,12Z)-octadecadienoate + 1'-[1,2-diacyl-sn-glycero-3-phospho],3'-[1-acyl-sn-glycero-3-phospho]-glycerol + H(+) (RHEA:67272)
